Enzyme: MAPK10 (mitogen-activated protein kinase 10)
Species: Homo sapiens
Database: iPTMnet

Substrates (phosphorylation sites) (23):
- MCL1 (MCL1 apoptosis regulator, BCL2 family member): S121 (neXtProt); T163 (neXtProt); PMID 17670986
- BCL2 (BCL2 apoptosis regulator): S70 (neXtProt); S87 (neXtProt); T56 (neXtProt); T74 (neXtProt); PMID 9312139
- TP53 (tumor protein p53): S37 (neXtProt); PMID 9393873
- NR3C1 (nuclear receptor subfamily 3 group C member 1): S226 (neXtProt); PMID 18337589
- MAPT (microtubule associated protein tau): S516 (neXtProt); S519 (neXtProt); S713 (neXtProt); S721 (neXtProt); S739 (neXtProt); T498 (neXtProt); T522 (neXtProt); T529 (neXtProt); T534 (neXtProt); PMID 15228592
- KIF5C (kinesin family member 5C): S176 (neXtProt); PMID 19525941
- BCL2L11 (BCL2 like 11): S59 (HPRD); S69 (HPRD); S77 (HPRD); S69 (neXtProt); T116 (SIGNOR); PMID 12818176, 18691976, 18498746
- APP (amyloid beta precursor protein): T743 (neXtProt); T743 (SIGNOR); T743 (UniProt); PMID 14970211, 24610780, 24275569
- HNRNPK (heterogeneous nuclear ribonucleoprotein K): S216 (HPRD); S284 (HPRD); S353 (HPRD); S216 (SIGNOR); S353 (SIGNOR); PMID 16964243, 17322306, 17924679, 18212344, 18452278, 18669648, 18691976, 18767875, 19413330, 19415658, 19651622, 19664994 and 8 more
- YWHAZ (tyrosine 3-monooxygenase/tryptophan 5-monooxygenase activation protein zeta): S184 (SIGNOR); PMID 15071501
- NFATC1 (nuclear factor of activated T cells 1): S172 (neXtProt); S172 (SIGNOR); PMID 10652349
- MAPK8IP3 (mitogen-activated protein kinase 8 interacting protein 3): T265 (HPRD); T275 (HPRD); T286 (HPRD); T265 (neXtProt); T275 (neXtProt); T286 (neXtProt); T265 (SIGNOR); T275 (SIGNOR); T286 (SIGNOR); PMID 10523642, 15767678
- SHC1 (SHC adaptor protein 1): S36 (neXtProt); PMID 11602589
- ATN1 (atrophin 1): S739 (neXtProt); S739 (SIGNOR); PMID 12812981
- STMN1 (stathmin 1): S25 (neXtProt); S38 (neXtProt); S38 (SIGNOR); PMID 20630875
- STMN2 (stathmin 2): S62 (neXtProt); S73 (neXtProt); S62 (SIGNOR); S73 (SIGNOR); PMID 11718727
- MAPK8IP1 (mitogen-activated protein kinase 8 interacting protein 1): T103 (UniProt); T205 (UniProt); PMID 12756254
- JUN (Jun proto-oncogene, AP-1 transcription factor subunit): S63 (neXtProt); S63 (SIGNOR); S73 (SIGNOR); PMID 17670986, 20395206
- CDC25C (cell division cycle 25C): S168 (SIGNOR); PMID 20220133
- APLP2 (amyloid beta precursor like protein 2): T736 (neXtProt); PMID 14970211
- PPM1J (protein phosphatase, Mg2+/Mn2+ dependent 1J): S93 (SIGNOR); PMID 18553930
- ZNF239 (zinc finger protein 239): S129 (neXtProt); S38 (neXtProt); PMID 19490114
- SFN (stratifin): S186 (SIGNOR); PMID 15071501
